Suberin biosynthesis

Organism: Oryza sativa
Source: Plant Reactome R-OSA-1119418; GO: suberin biosynthetic process (GO:0010345)

Part of: Secondary metabolism

Data source: RiceCyc

Steps in order:

(1) Phenylalanine ammonia-lyase
L-phenylalanine is converted into trans-cinnamate by enzymatic activity of phenyl ammonia-lyase.
Inputs: L-Phe
Outputs: NH3 + trans-cinnamate
Location: cytosol
Catalyst: phenylalanine ammonia-lyase, phenylalanine ammonia-lyase activity (EC 4.3.1.24)
Where:
  L-Phe = L-phenylalanine zwitterion
  trans-cinnamate = trans-cinnamic acid
  phenylalanine ammonia-lyase = any of phenylalanine ammonia-lyase (LOC_OS04G43760.1) (Os04g0518100), phenylalanine ammonia-lyase (LOC_OS02G41680.1) (ZB8), phenylalanine ammonia-lyase (LOC_OS02G41670.1), phenylalanine ammonia-lyase (LOC_OS04G43800.1) (Os04g0518400), phenylalanine ammonia-lyase (LOC_OS02G41630.1) (PAL), phenylalanine ammonia-lyase (LOC_OS02G41650.1) (Os02g0626400), phenylalanine ammonia-lyase (LOC_OS12G33610.1), phenylalanine ammonia-lyase (LOC_OS05G35290.1), phenylalanine ammonia-lyase (LOC_OS11G48110.1) (Os11g0708900)
Follows, from another pathway: aromatic amino acid transferase (in Phenylalanine biosynthesis I)
Followed by: step 2
Leads on, in another pathway, to: trans-cinnamate+coenzyme A->(E)-cinnamoyl-CoA+H2O (in Salicylate biosynthesis)

(2) Trans-cinnamate 4-monooxygenase
Trans-cinnamate is converted into 4-coumarate by enzymatic activity of trans-cinnamate 4-monooxygenase.
Inputs: trans-cinnamate + O2 + NADPH + H+
Outputs: H2O + NADP+ + 4-coumarate
Location: cytosol
Catalyst: Trans-cinnamate 4-monooxygenase., trans-cinnamate 4-monooxygenase activity (EC 1.14.14.91)
Where:
  4-coumarate = trans-4-coumaric acid
  Trans-cinnamate 4-monooxygenase. = any of cytochrome P450 (LOC_OS05G25640.1) (C4HL), cytochrome P450 (LOC_OS01G60450.1)
Followed by: step 3

(3) 4-coumarate+NADPH+O2->caffeate+H2O+NADP+
Inputs: 4-coumarate + NADPH + O2
Outputs: H2O + NADP+ + caffeate
Location: cytosol
Where:
  caffeate = cis-caffeic acid
Followed by: step 6, step 4

(4) caffeate+S-adenosyl-L-methionine->ferulate+S-adenosyl-L-homocysteine
Inputs: AdoMet + caffeate
Outputs: AdoHcy + ferulate
Location: cytosol
Where:
  AdoMet = S-adenosyl-L-methionine zwitterion
  AdoHcy = S-adenosyl-L-homocysteine zwitterion
  ferulate = trans-ferulic acid
Followed by: step 5

(5) ferulate+coenzyme A+ATP->feruloyl-CoA+AMP+diphosphate
Inputs: ATP + CoA-SH + ferulate
Outputs: AMP + PPi + feruloyl-CoA
Location: cytosol
Catalyst: AMP-binding domain containing protein (LOC_OS02G46970.1), CoA-ligase activity
Where:
  CoA-SH = coenzyme A(4-)
  feruloyl-CoA = trans-feruloyl-CoA
  AMP-binding domain containing protein (LOC_OS02G46970.1) = any of 4 coumarate-CoA ligase like 2 (LOC_OS02G46970.1) (4CL2), 4 coumarate-CoA ligase like 1 (LOC_OS08G14760.1) (4CL1)
Followed by: step 8

(6) caffeate+coenzyme A+ATP->caffeoyl-CoA+AMP+diphosphate
Inputs: ATP + CoA-SH + caffeate
Outputs: AMP + PPi + caffeoyl-CoA
Location: cytosol
Catalyst: AMP-binding domain containing protein (LOC_OS02G46970.1), CoA-ligase activity
Followed by: step 7

(7) caffeoyl-CoA+ S-adenosyl-L-methionine-> feruloyl-CoA + S-adenosyl-L-homocysteine
Inputs: AdoMet + caffeoyl-CoA
Outputs: AdoHcy + feruloyl-CoA
Location: cytosol
Follows, from another pathway: caffeoylshikimate+coenzyme A->caffeoyl-CoA+shikimate (in Phenylpropanoid biosynthesis); caffeoylquinate+coenzyme A->caffeoyl-CoA+quinate (in Phenylpropanoid biosynthesis)
Followed by: step 8
Leads on, in another pathway, to: feruloyl-CoA+NADPH->coniferyl aldehyde+NADP++coenzyme A (in Phenylpropanoid biosynthesis)

(8) Tyramine N-feruloyltransferase
Inputs: TYR + feruloyl-CoA
Outputs: CoA-SH + N-feruloyltyramine
Location: cytosol
Where:
  TYR = tyramine

(9) oleate+NADPH+O2->18-hydroxyoleate+NADP++H2O
Inputs: NADPH + O2 + OLEA
Outputs: 18-hydroxyoleate + H2O + NADP+
Location: cytosol
Catalyst: oleate omega-hydroxylase [endoplasmic reticulum membrane], oxidoreductase activity, acting on CH-OH group of donors (EC 1.1)
Activated by: MYB transcription factor (Os07g0558100) [nucleoplasm]
Where:
  OLEA = oleic acid
  oleate omega-hydroxylase = any of Os01g0803900 (LOC9269416), Os01g0804400 (P0034E02.42)
Followed by: step 10

(10) 18-hydroxyoleate+NADP+->18-oxooleate+NADPH
Inputs: 18-hydroxyoleate + NADP+
Outputs: 18-oxooleate + NADPH
Location: cytosol
Followed by: step 11

(11) 18-oxooleate+NADP++H2O->octadec-9-ene-1,18-dioic-acid+NADPH
Inputs: 18-oxooleate + H2O + NADP+
Outputs: NADPH + octadec-9-ene-1,18-dioic-acid
Location: cytosol

Participating genes (16): 4CL1, 4CL2, C4HL, LOC9269416, LOC_OS01G60450, LOC_OS02G41670, LOC_OS05G35290, LOC_Os12g33610, Os02g0626400, Os04g0518100, Os04g0518400, Os07g0558100, Os11g0708900, P0034E02.42, PAL, ZB8